SERTAD4
Organism: Homo sapiens
Identifier: Q9NUC0
Protein name: SERTA domain-containing protein 4

Regulation collected from pathway and interaction resources:
1. AR (Androgen receptor) regulates transcription of SERTAD4 [HTRIdb; PMID 20610535]
2. TRIM28 (Transcription intermediary factor 1-beta) regulates transcription of SERTAD4 [PAZAR; PMID 17542650]

Intercellular roles and location: intracellular